Triazines
organism not stated, Comparative Toxicogenomics Database, MeSH D014227

Triazines analog binds to protein:
- OPRM1 (PMID 12350293)
